Pathway figure: Nutrigenomics in Arma chinensis: Transcriptome Analysis of Arma chinensis Fed on Artificial Diet and Chinese Oak Silk Moth Antheraea pernyi Pupae
Paper: Nutrigenomics in Arma chinensis: Transcriptome Analysis of Arma chinensis Fed on Artificial Diet and Chinese Oak Silk Moth Antheraea pernyi Pupae. Deyu Zou, et al. PLoS One. 2013;8(4):e60881. PMC3623872, F5
Candidate Homo sapiens genes, from OCR of the figure and alias matching: FAS, INS, TSC2, MAFK, EIF4E, GRB2, ELL, MTOR, PDK1, RICTOR, HIF1A, EIF4B, TSC1, RHEB, BRAF

Caption: (A) Insulin signaling pathway. (B) mTOR signaling pathway. Red and green frames indicate genes and enriched functions that were up- and down-regulated in artificial diet-fed (AD_1) and prey-fed (CY_1) treatments.
